Clotrimazole
Oryctolagus cuniculus, Comparative Toxicogenomics Database, MeSH D003022

Effects on cell and tissue processes:
- Clotrimazole results in decreased respiratory electron transport chain, in Kidney Tubules, Proximal, Cells, Cultured, Mitochondria (PMID 25926417)
